Reaction catalysed:
- 3-O-(alpha-D-mannosyl)-L-threonyl-[protein] + UDP-N-acetyl-alpha-D-glucosamine = 3-O-(N-acetyl-beta-D-glucosaminyl-(1->4)-alpha-D-mannosyl)-L-threonyl-[protein] + UDP + H(+)
Rhea reactions: 3-O-(alpha-D-mannosyl)-L-threonyl-[protein] + UDP-N-acetyl-alpha-D-glucosamine = 3-O-(N-acetyl-beta-D-glucosaminyl-(1->4)-alpha-D-mannosyl)-L-threonyl-[protein] + UDP + H(+) (RHEA:37663)
Pathways recorded on its proteins:
- Protein modification; protein glycosylation (12)

Swiss-Prot proteins (12 in 12 organisms):
- Bos taurus (Bovine): POMGNT2 (Q5NDF2)
- Canis lupus familiaris (Dog) (Canis familiaris): POMGNT2 (Q5NDE9)
- Danio rerio (Zebrafish) (Brachydanio rerio): pomgnt2 (Q5NDE5)
- Gallus gallus (Chicken): POMGNT2 (Q5NDE8)
- Homo sapiens (Human): POMGNT2 (Q8NAT1)
- Mus musculus (Mouse): Pomgnt2 (Q8BW41)
- Pan troglodytes (Chimpanzee): POMGNT2 (Q5NDF1)
- Rattus norvegicus (Rat): Pomgnt2 (Q5NDF0)
- Takifugu rubripes (Japanese pufferfish) (Fugu rubripes): pomgnt2 (Q5NDE4)
- Tetraodon nigroviridis (Spotted green pufferfish) (Chelonodon nigroviridis): pomgnt2 (Q5NDE3)
- Xenopus laevis (African clawed frog): pomgnt2 (Q5NDE7)
- Xenopus tropicalis (Western clawed frog) (Silurana tropicalis): pomgnt2 (Q5NDE6)

This is EC 2.4.1.312, protein O-mannose beta-1,4-N-acetylglucosaminyltransferase.
Class: Transferases (EC 2.-.-.-) > Glycosyltransferases (EC 2.4.-.-) > Hexosyltransferases (EC 2.4.1.-)
Comments:
- The human protein is involved in the formation of a phosphorylated trisaccharide on a threonine residue of alpha-dystroglycan, an extracellular peripheral glycoprotein that acts as a receptor for extracellular matrix proteins containing laminin-G domains.
